Pathway figure: Experimental Drugs for Chemotherapy- and Cancer-Related Anemia
Paper: Experimental Drugs for Chemotherapy- and Cancer-Related Anemia. Clelia Madeddu, et al. J Exp Pharmacol. 2021;13:593-611. PMC8238072, F1
Text mining of the figure suggests these Homo sapiens genes: SMAD2, SMAD3, STAT3, IL6
Text mining of the figure suggests these Mus musculus genes: Smad2, Smad3, Stat3, Il6

Caption: Pathogenetic mechanisms of cancer-related anemia and main related targeted approaches. The pathogenesis of cancer-related anemia involves multiple mechanisms induced by chronic inflammation associated to cancer and leading to functional iron deficiency and impaired erythropoiesis. Then, a multitargeted approach including conventional treatment such as ESAs, blood transfusion, iron therapy, as well as drugs targeting the inflammatory pathway, modulators of the iron metabolism, hepcidin antagonists, novel regulators of erythropoiesis and nutritional support should be considered. Figure was created in BioRender.com.
